1-deoxy-D-xylulose 5-phosphate biosynthesis in Yersinia pseudotuberculosis serotype O:3 (strain YPIII)

Class: Metabolic intermediate biosynthesis

Sub-pathway: 1-deoxy-D-xylulose 5-phosphate from D-glyceraldehyde 3-phosphate and pyruvate
Step 1 of 1: 1-deoxy-D-xylulose-5-phosphate synthase, gene dxs (YPK_3253), UniProt B1JID8, EC 2.2.1.7
  D-glyceraldehyde 3-phosphate + pyruvate + H(+) = 1-deoxy-D-xylulose 5-phosphate + CO2 [RHEA:12605]
  Cofactors: Mg(2+), thiamine diphosphate
  Evidence for the pathway: by sequence model
